(R)-pantothenate biosynthesis in Staphylococcus epidermidis (strain ATCC 12228 / FDA PCI 1200)

Class: Cofactor biosynthesis

Sub-pathway: (R)-pantoate from 3-methyl-2-oxobutanoate
Step 1 of 2: 3-methyl-2-oxobutanoate hydroxymethyltransferase, gene panB (SE_2141), UniProt Q8CR20, EC 2.1.2.11
  (6R)-5,10-methylene-5,6,7,8-tetrahydrofolate + 3-methyl-2-oxobutanoate + H2O = 2-dehydropantoate + (6S)-5,6,7,8-tetrahydrofolate [RHEA:11824]
  Cofactors: Mg(2+)
  Location: Cytoplasm
  Evidence for the pathway: by sequence model

Sub-pathway: beta-alanine from L-aspartate
Step 1 of 1: Aspartate 1-decarboxylase, gene panD (SE_2139), UniProt Q8CMZ4, EC 4.1.1.11
  L-aspartate + H(+) = beta-alanine + CO2 [RHEA:19497]
  Cofactors: pyruvate
  Location: Cytoplasm
  Function: Catalyzes the pyruvoyl-dependent decarboxylation of aspartate to produce beta-alanine.
  Evidence for the pathway: by sequence model

Sub-pathway: (R)-pantothenate from (R)-pantoate and beta-alanine
Step 1 of 1: Pantothenate synthetase, gene panC (SE_2140), UniProt Q8CR21, EC 6.3.2.1
  (R)-pantoate + beta-alanine + ATP = (R)-pantothenate + AMP + diphosphate + H(+) [RHEA:10912]
  Location: Cytoplasm
  Evidence for the pathway: by sequence model
